Wax-Esters (cpd28335) in ModelSEED biochemistry

formula C26H50O2R2, charge 0; SMILES *CCCCCCCCCCCCCOC(=O)CCCCCCCCCCCC*

Synonyms: LC-alcohol-LC-acyl-ester; a long-chain alcohol--long-chain acyl wax ester

MetaCyc LC-alcohol-LC-acyl-ester, Wax-Esters

Formed in:
- Fatty-Acyl-CoA + Very-Long-Chain-Alcohols <=> CoA + Wax-Esters (rxn27027, EC 2.3.1.75)
- Long-chain-alcohols + Long-Chain-Acyl-CoAs <=> CoA + Wax-Esters (rxn44532)
Consumed in:
- H2O + Wax-Esters <=> H+ + Long-Chain-Carboxylates + Long-chain-alcohols (rxn27444, EC 3.1.1.50)
- H2O + Wax-Esters <=> H+ + Long-Chain-Fatty-Acids + Long-chain-alcohols (rxn48090, EC 3.1.1.50)